# hydroxysqualene synthase
KEGG ortholog K21679
Symbol: hpnC
EC: 4.2.3.156

Functional classification:
* KEGG Orthology (KO) > Not Included in Pathway or Brite > Unclassified: metabolism > Enzymes with EC numbers
* Enzymes > 4. Lyases > 4.2  Carbon-oxygen lyases > 4.2.3  Acting on phosphates > 4.2.3.156  hydroxysqualene synthase

References:
* Pan JJ et al. Biosynthesis of Squalene from Farnesyl Diphosphate in Bacteria: Three Steps Catalyzed by Three Enzymes. ACS Cent Sci 1:77-82 (2015) PMID:26258173
